fructose 2,6-diphosphate
Homo sapiens, Comparative Toxicogenomics Database, MeSH C027652

Interactions in context:
- fructose 2,6-diphosphate inhibits the reaction [Resveratrol results in decreased activity of PFKM protein] (PMID 23454376)
